HutC regulon
Xanthomonas campestris pv. campestris str. ATCC 33913, RegPrecise 3

Biological process: Histidine utilization
Effector: cis-Urocanic acid
Regulator family: GntR/Others
Regulator locus tag: XCC1582
Regulog: HutC - Xanthomonadales
Regulator type: Transcription factor
Regulation mode: repressor
Size: 6 genes in 2 operons
Method: comparative genomics reconstruction; positions are relative to the first gene's start codon

Regulated operons:
Operon hutF-hutC
  Site: TGATATGTATATACAATAGA at -56 (score 4.4)
  hutF (XCC1580): Formiminoglutamic iminohydrolase (EC 3.5.3.13)
  hutC (XCC1582): Histidine utilization repressor
Operon hutI-hutH-hutG-hutU
  Site: TCTATTGTATATACATATCA at -39 (score 4.6)
  hutI (XCC1581): Imidazolonepropionase (EC 3.5.2.7)
  hutH (XCC1579): Histidine ammonia-lyase (EC 4.3.1.3)
  hutG (XCC1578): N-formylglutamate deformylase (EC 3.5.1.68)
  hutU (XCC1577): Urocanate hydratase (EC 4.2.1.49)
